Reaction: Agmatine + S-Adenosylmethioninamine <-> 5'-Deoxy-5'-(methylthio)adenosine + N(1)-(3-Aminopropyl)agmatine (SABIO-RK)

Pyrococcus furiosus: N1-aminopropylagmatine synthase (EC 2.5.1.104), speE (Q8U4G1). Source: The first agmatine/cadaverine aminopropyl transferase: biochemical and structural characterization of an enzyme involved in polyamine biosynthesis in the hyperthermophilic archaeon Pyrococcus furiosus (PMID 17545282).
  S-Adenosylmethioninamine + Agmatine => N(1)-(3-Aminopropyl)agmatine + 5'-Deoxy-5'-(methylthio)adenosine; rate law Michaelis-Menten; recombinant; pH 7.4, 70 °C; kcat/Km(Agmatine) 1.34e+04 M^-1 s^-1, concentration(S-Adenosylmethioninamine) 0.0001 M, kcat 0.1 s^-1, Km(Agmatine) 7.6e-06 M
Thermus thermophilus: N1-aminopropylagmatine synthase (EC 2.5.1.104), speE (Q5SK28). Source: N1-aminopropylagmatine, a new polyamine produced as a key intermediate in polyamine biosynthesis of an extreme thermophile, Thermus thermophilus (PMID 15983049).
  Agmatine + S-Adenosylmethioninamine => 5'-Deoxy-5'-(methylthio)adenosine + N(1)-(3-Aminopropyl)agmatine; rate law Michaelis-Menten; recombinant; pH 9, 37 °C; Km(Agmatine) 7.7e-07 M, concentration(S-Adenosylmethioninamine) 3.8e-05 M, concentration(Agmatine) 5e-07 to 2e-06 M, kcat 0.37 s^-1